Homoeriodictyol (cpd06648) in ModelSEED biochemistry

formula C16H14O6, charge 0, mass 302.0; SMILES COc1cc([C@@H]2CC(=O)c3c(O)cc(O)cc3O2)ccc1O; InChIKey FTODBIPDTXRIGS-ZDUSSCGKSA-N

Synonyms: (-)-Homoeriodictyol; (2S)-5,7-dihydroxy-2-(4-hydroxy-3-methoxyphenyl)-2,3-dihydro-4H-chromen-4-one; (S)-2,3-Dihydro-5,7-dihydroxy-2-(4-hydroxy-3-methoxyphenyl)-4-benzopyrone; (S)-homoeriodictyol; 5,7,4'-Trihydroxy-3'-methoxyflavanone; Eriodictyol 3'-methyl ether; Eriodictyonone

KEGG C09756; MetaCyc CPD-7071; ChEBI 74960

Formed in:
- 3 H+ + 3 Malonyl-CoA + Feruloyl-CoA => 4 CoA + 3 CO2 + Homoeriodictyol (rxn04369)
- Homoeriodictyol chalcone => Homoeriodictyol (rxn07782)
- S-Adenosyl-L-methionine + Eriodictyol <=> S-Adenosyl-homocysteine + H+ + Homoeriodictyol (rxn24423)
Consumed in:
- Homoeriodictyol => Eriodictyol (rxn07802)